Gluconeogenesis in Buchnera aphidicola subsp. Acyrthosiphon pisum (strain Tuc7)

Class: Carbohydrate biosynthesis

Member: Glucose-6-phosphate isomerase, gene pgi (BUAPTUC7_567), UniProt B8D894, EC 5.3.1.9
  alpha-D-glucose 6-phosphate = beta-D-fructose 6-phosphate [RHEA:11816]
  Location: Cytoplasm
  Function: Catalyzes the reversible isomerization of glucose-6-phosphate to fructose-6-phosphate.
  Evidence for the pathway: by sequence model
